Organism: Haemophilus parasuis SH0165
Source: RegPrecise 3
Regulator type: RNA regulatory element
Size: 2 genes in 1 operons
Method: comparative genomics reconstruction; positions are relative to the first gene's start codon

Regulated operons:
Operon thrA-thrB
  Element: TATGATTATTACCAC... at -154 (score 37.9)
  thrA (HAPS_1271): Aspartokinase (EC 2.7.2.4) / Homoserine dehydrogenase (EC 1.1.1.3)
  thrB (HAPS_1272): Homoserine kinase (EC 2.7.1.39)

Regulon: Thr_leader regulon
Biological process: Threonine biosynthesis
Regulator family: RF00506
Regulog: Thr_leader - Pasteurellales
